EC 3.1.21.3: type I site-specific deoxyribonuclease (BRENDA) (part 1 of 3)
Reaction: endonucleolytic cleavage of DNA to give random double-stranded fragments with terminal 5'-phosphates; ATP is simultaneously hydrolysed
Class: Hydrolases > Acting on ester bonds > Endodeoxyribonucleases producing 5'-phosphomonoesters
Synonyms: adenosine triphosphate-dependent deoxyribonuclease, ATP-dependent deoxyribonuclease, ATP-dependent DNase, BsaHI restriction-modification system, C.PvuII, CfrAI, deoxyribonuclease (ATP- and S-adenosyl-L-methionine dependent), deoxyribonuclease (ATP-dependent), DNase, EC 3.1.23, EC 3.1.24, EC 3.1.4.33, Eco377I, Eco394I, Eco585I, Eco646I, Eco777I, Eco826I, Eco851I, Eco912I, EcoA0ORF42P, EcoAI, EcoAO83I, EcoB, EcoBI, EcoDI, EcoDXXI, EcoEI, EcoGIV, EcoK, EcoKI, EcoKI type I DNA restriction enzyme, EcoprrI, EcoR, EcoR124, EcoR124/3I, EcoR124I, EcoR124II, EcoRII modification enzyme, EcoRII RM gene complex, EcoRII system, Endodeoxyribonuclease, Esp1396I, exodeoxyribonuclease, H91_orf206, H91_orf376, HpyAXII restriction-modification system, HsdM, HsdR, KpnBI, More, MpnORFDAP, MpnORFDBP, nuclease, deoxyribo-, nuclease, deoxyribo-, ATP-dependent, PspGI endonuclease, PspGI restriction-modification system, R. BsaHI, R.EcoAI, R.EcoEI, R.EcoKI, R.EcoR124I restriction endonuclease, R.EcoR124II, R.EcoR124INT, R.HpyAXII, R.PspGI, REase, RecoK, restriction-modification system, Sau1, Sau1 type I restriction-modification system, SauMW2I, SauMW2II, SauN315I, SauN315II, StyLTIII, StySBI, StySEAI, StySGI, StySJI, StySKI, StySPI, StySQI, type I R-M enzyme, type I R-M system, type I restriction enzyme, type I restriction modification enzyme, type I restriction-modification enzyme, type I restriction-modification system, type IB restriction enzyme, type II R-M system, type II restriction-modification system

Protein:
- Escherichia coli, Staphylococcus aureus, Staphylococcus aureus RN450, Micrococcus luteus, Pyrococcus sp., Escherichia coli K-12, Vibrio vulnificus YJ016, synthetic construct, Enterococcus faecium [Davies 1999, Sjoestroem 1978, Roberts 1990, Roberts 1983, Roberts 2001, Matsuno 2002, Thomas 2003, McClelland 2005, Bianco 2005, Seidel 2004, van Noort 2004, Ohno 2008, Carpenter 2008, Mruk 2009, Uyen 2008, Youell 2008, Neaves 2009, Bogdanova 2009, Lee 2009, Loenen 2014, Taylor 2012, Huo 2019, Cooper 2017]
- EcoR124I; Escherichia coli [Janscak 1998]
- HsdR subunit of isoform EcoR124I; Escherichia coli [Lapkouski 2007]
- HsdR subunit, type IA restriction-modification complex enzyme EcoKI; Escherichia coli [Cajthamlova 2007]
- clinical isolate contains four type I restriction enzymes: Eco394I, Eco826I, Eco851I, Eco912I; Escherichia coli [Kasarjian 2005]
- clones CC1 and CC5; Staphylococcus aureus [Roberts 2013]
- enzyme CfrAI; Citrobacter freundii [Sjoestroem 1978, Roberts 1990]
- enzyme EcoDXXI; Escherichia coli [Meister 1993]
- enzyme EcoR124 and EcoDXXI; Escherichia coli [Gubler 1992]
- enzyme EcoR124I; Escherichia coli [Abadjieva 1993, Taylor 1993]
- enzyme EcoR; enzyme EcoK; Escherichia coli [Endlich 1981]
- enzyme R.EcoR124I; Escherichia coli [Janscak 1996]
- enzyme REcoK; Escherichia coli [Zinkevich 1992, Weiserova 1993]
- enzyme SA and SB; Salmonella enterica subsp. enterica serovar Typhimurium [Endlich 1981]
- enzyme isoforms EcoKI, EcoAI, EcoR124I; Escherichia coli [Holubova 2004]
- enzyme s StySBI, StySJI, StySPI and enzyme StySQI; Salmonella enterica subsp. enterica serovar Typhi [Roberts 1990]
- enzyme sEcoAI, EcoBI, EcoDI, EcoDXXI, EcoEI, EcoKI, EcoR124I and enzyme EcoR124/3I; Escherichia coli [Sjoestroem 1978]
- enzymes EcoKI, EcoR124I, EcoA1; Escherichia coli [Szczelkun 2002]
- recombinant; Escherichia coli [Jindrova 2005]
- serotype 2; Streptococcus suis [Xu 2017]
- several strains isolated from infected potato plant. Presence of enzyme Pca17AI, an isoschizomer of EcoRII endonuclease is only observed in isolates of Pectobacterium carotovorum atrospeticum, not in Pectobacterium carotovorum carotovorum; Pectobacterium carotovorum [Waleron 2006]
- strain NCTC8325-4, strain SH1000, strain COL and strain 879R4RF; Staphylococcus aureus [Veiga 2009]
- strain RN4220 can accept plasmid DNA from Escherichia coli. A mutation in hsdR subunit of isoform Sau1 is responsible for this phenotype and its complementation restores a nontransformable phenotype. Complemented strain RN4220 is resistant to bacteriophage lysis if the phage is grown on staphylococcus aureus of a different lineage; Staphylococcus aureus [Waldron 2006]
- strains 26695, J99, HPAG1, NSH57and NSH79; Helicobacter pylori [Humbert 2008]
- strains 2739, L4001, 1225, EC377 ,EC585, EC646, EC777, EC394 and EC912; Escherichia coli [Ryu 2008]
- strains L4029 and L4039; Salmonella-Escherichia coli hybrid [Ryu 2008]
- bsaHIR (B0LX59); Geobacillus stearothermophilus, Geobacillus stearothermophilus CPW11 [Neely 2008]
- hsdR (P08956), hsdM (P08957), hsdS (P05719) (P08956: subunit R, P08957: subunit M, P05719: subunit S. M and S subunits together form a methyltransferase that methylates two adenine residues in complementary strands of a bipartite DNA recognition sequence. In the presence of the R subunit the complex can also act as an endonuclease); Escherichia coli K-12 [Roer 2015]
- hsdR (P10486); Escherichia coli [Sinha 2014]
- hsdR (P10486) (HsdR subunit of the Escherichia coli type I restriction-modification system EcoR124; plasmid R124); Escherichia coli [Csefalvay 2015]
- hsdR (Q07736), hsdR (Q47281); Escherichia coli, Escherichia coli A0 34/86 (O83:K24:H31) [Weiserova 2008]
- hsdR (Q304R3); Escherichia coli [Lapkouski 2009]
- hsdR (Q304R3) (HsdR subunit of isoform EcoR124I); Escherichia coli [Obarska-Kosinska 2008]
- hsdR (Q304R3) (HsdR subunit of the Escherichia coli type I restriction-modification system EcoR124I); Escherichia coli [Grinkevich 2016]
- hsdS (Q6WN39) (type I restriction-modification enzyme subunit S; GM236); Klebsiella pneumoniae, Klebsiella pneumoniae GM236 [Chin 2004]
- VV0265 (Q7MPU7); Vibrio vulnificus YJ016 [Uyen 2009]
- VV0266 (Q7MPU6); Vibrio vulnificus [Park 2012]

Reaction and mechanism:
- endonucleolytic cleavage of DNA to give random double-stranded fragments with terminal 5'-phosphates; ATP is simultaneously hydrolysed (kinetic model for DNA-translocation and DNA cleavage); Escherichia coli [Szczelkun 2002]
- endonucleolytic cleavage of DNA to give random double-stranded fragments with terminal 5'-phosphates; ATP is simultaneously hydrolysed (monitoring of mechanism on 27 MHz quartz-crystal microbalance); Micrococcus luteus [Matsuno 2002]

Natural substrates and products:
- C.PvuII binding to operator left activates transcription. Binding preference for operator left over operator right. All four bases of the inter-operator TGTA spacer are required for C.PvuII-dependent activation; Escherichia coli K-12 [Mruk 2009]
- a bacterial population may switch the recognition sequence of its type I restriction-modification system by single recombination events and thus is able to maintain a prokaryotic analogue of the immune system of variable specificity; Escherichia coli [Gubler 1992]
- basal transcription from promoter esp1396ICR results in gradual accumulation of C.Esp1396I, which upon dimerization binds to a single site in promoter esp1396IM, preventing further transcription from this promoter. Further accumulation of C.Esp1396I results in activation and then gradual repression of promoter esp1396ICR; synthetic construct [Bogdanova 2009]
- enzyme restricts the exchange of genetic material between bacteria of different strains or species; Salmonella enterica subsp. enterica serovar Typhimurium, Escherichia coli [Endlich 1981]
- isoform Sau1 is the major mechanism for blocking transfer of resistance genes and other mobile genetic elements into Staphylococcus aureus isolates from other species, as well as for controlling the spread of resistance genes between isolates of different Staphylococcus aureus lineages; Staphylococcus aureus [Waldron 2006]
- restricts unmodified phage DNA after both infection and transfection; Staphylococcus aureus, Staphylococcus aureus RN450 [Sjoestroem 1978]
- DNA + H2O -> ? (R.HpyAXII effectively restricts chromosomal DNA during natural transformation); Helicobacter pylori, Helicobacter pylori NSH57 [Humbert 2008]
- duplex DNA + ATP -> double-stranded DNA fragments with terminal 5'-phosphate + ADP + inorganic phosphate; Staphylococcus aureus [Roberts 2013]
- duplex DNA + ATP -> double-stranded DNA fragments with terminal 5'-phosphate + ADP + inorganic phosphate (type I enzymes recognize bipartite DNA sequences comprising two half-sequences separated by a gap, for example, AACNNNNNNGTGC (AAC N6 GTGC) where N=any base); Escherichia coli [Loenen 2014]
- duplex DNA + ATP -> double-stranded DNA fragments with terminal 5'-phosphate + ADP + phosphate; Vibrio vulnificus [Park 2012]
- linear plasmid DNA pDRM-2R + ATP -> ?; Escherichia coli [Sinha 2014]
- plasmid DNA + H2O -> ? (R.HpyAXII effectively restricts unmethylated plasmid during natural transformation); Helicobacter pylori, Helicobacter pylori NSH57 [Humbert 2008]
- supercoiled plasmid DNA pRK + ATP -> ?; Escherichia coli [Sinha 2014]

Substrates and products:
- determination of target sequences recognized by the Sau1 Type I RM systems present in a wide range of the most prevalent Staphylococcus aureus lineages and assigned the sequences recognized to particular target recognition domains within the RM enzymes; Staphylococcus aureus [Cooper 2017]
- does not cut pUC19 plasmid; Staphylococcus aureus [Roberts 2013]
- the database REBASE contains information about recognition sites and cleavage sites; Escherichia coli [Roberts 2001]
- 3'-biotinylated 51 bp dsDNA + H2O -> ?; Micrococcus luteus [Matsuno 2002]
- 5'-biotinylated 51 bp ssDNA + H2O -> ?; Micrococcus luteus [Matsuno 2002]
- DNA + H2O -> ?; Geobacillus stearothermophilus, Geobacillus stearothermophilus CPW11, Escherichia coli K-12, synthetic construct, Vibrio vulnificus YJ016 [Neely 2008, Mruk 2009, Bogdanova 2009, Uyen 2009]
- DNA + H2O -> ? (EcoR124I couples ATP hydrolysis to bidirectional DNA translocation); Escherichia coli [Bianco 2005]
- DNA + H2O -> ? (HsdR subunit can produce only a single cleavage of the phosphodiester backbone of the DNA but can cooperate with another HsdR subunit to produce full DNA cleavage, producing DNA with overhanging ends of single-stranded DNA. On a single-site plasmid, cleavage requires the association of HsdR, from solution, to the cleavage complex in order to produce double-strand cleavage); Escherichia coli [Youell 2008]
- DNA + H2O -> ? (the PspGI restriction-modification system recognizes the sequence CCWGG. R.PspGI cuts DNA before the first C in the cognate sequence and M.PspGI methylates N4 of one of the cytosines in the sequence. R.PspGI flips both bases in the central base pair out of the duplex); Pyrococcus sp. [Carpenter 2008]
- DNA + H2O -> ? (the enzyme must overcome a similar slow step before translocation reaches a steady state); Escherichia coli [McClelland 2005]
- duplex DNA + ATP -> double-stranded DNA fragments with terminal 5'-phosphate + ADP + inorganic phosphate; Escherichia coli, Salmonella enterica subsp. enterica serovar Typhimurium, Citrobacter freundii, Escherichia coli A0 34/86 (O83:K24:H31) [Gubler 1992, Abadjieva 1993, Davies 1999, Zinkevich 1992, Meister 1993, Janscak 1998, Endlich 1981, Sjoestroem 1978, Weiserova 2008, Youell 2008]
- duplex DNA + ATP -> double-stranded DNA fragments with terminal 5'-phosphate + ADP + inorganic phosphate (EcoAI preferentially generates 3'-overhangs of 2-3 nt. Displays some preference for the formation of 5'-overhangs of a length of 6-7 and 3-5 nt, respectively. type I restriction enzymes require two restriction subunits to introduce DNA double-stran breaks, each providing one catalytic center for phosphodiester bond hydrolysis); Escherichia coli [Jindrova 2005]
- duplex DNA + ATP -> double-stranded DNA fragments with terminal 5'-phosphate + ADP + inorganic phosphate (EcoKI displays some preference for the formation of 5'-overhangs of a length of 6-7 and 3-5 nt, respectively. Type I restriction enzymes require two restriction subunits to introduce DNA double-stran breaks, each providing one catalytic center for phosphodiester bond hydrolysis); Escherichia coli [Jindrova 2005]
- duplex DNA + ATP -> double-stranded DNA fragments with terminal 5'-phosphate + ADP + inorganic phosphate (EcoR124I displays some preference for the formation of 5'-overhangs of a length of 6-7 and 3-5 nt, respectively. Type I restriction enzymes require two restriction subunits to introduce DNA double-stran breaks, each providing one catalytic center for phosphodiester bond hydrolysis); Escherichia coli [Jindrova 2005]
- duplex DNA + ATP -> double-stranded DNA fragments with terminal 5'-phosphate + ADP + inorganic phosphate (initiation of translocation by type I restriction-modification enzymes is associated with a short DNA extrusion); Escherichia coli [van Noort 2004]
- duplex DNA + ATP -> double-stranded DNA fragments with terminal 5'-phosphate + ADP + inorganic phosphate (overview of recognition sequences); Escherichia coli, Citrobacter freundii [Roberts 1990, Roberts 1983]
- duplex DNA + ATP -> double-stranded DNA fragments with terminal 5'-phosphate + ADP + inorganic phosphate (restricts unmodified phage DNA); Staphylococcus aureus, Staphylococcus aureus RN450 [Sjoestroem 1978]
- duplex DNA + ATP -> double-stranded DNA fragments with terminal 5'-phosphate + ADP + inorganic phosphate (supercoiled with one or two SR124I recognition sites is cleaved by the same mechanism. Nicked-circle DNA is an intermediate of the cleavage reaction); Escherichia coli [Janscak 1996]
- duplex DNA + ATP -> double-stranded DNA fragments with terminal 5'-phosphate + ADP + inorganic phosphate (the enzyme is both a restriction endonuclease and a modification methylase. Hemi-methylated DNA is the preferred substrate for methylation); Escherichia coli [Janscak 1996]
- duplex DNA + ATP -> double-stranded DNA fragments with terminal 5'-phosphate + ADP + inorganic phosphate (the modification methylase binds sequence specifically to DNA and protects a 25bp fragment containing its cognate recognition sequence from digestion by exonuclease III, specific adenine on each strand of DNA is the site of methylation); Escherichia coli [Taylor 1993]
- duplex DNA + ATP -> double-stranded DNA fragments with terminal 5'-phosphate + ADP + inorganic phosphate (the site of restriction cleavage is random, occuring between 1 and 5 kb from the recognition site. The modification methylase acts directly at the recognition sequence); Escherichia coli [Endlich 1981]
- duplex DNA + ATP -> double-stranded DNA fragments with terminal 5'-phosphate + ADP + inorganic phosphate (the two motor subunits of Eco124I are independent motors that translocate along the helical pitch of the DNA. Dynamic termination and reinitiation of translocation activity is governed by disassembly and reassembly of the enzyme); Escherichia coli [Seidel 2004]
- duplex DNA + ATP -> double-stranded DNA fragments with terminal 5'-phosphate + ADP + inorganic phosphate (the wild type enzyme EcoK cleaves circular DNA. Only one endonuclease molecule is required per cleavage event. Cleavage of linear DNA may require a second endonuclease molecule); Escherichia coli [Weiserova 1993]
- plasmid DNA + H2O -> ? (EcoKI prefers to have a partially filled DNA-binding site rather than one fully occupied by non-specific DNA. Dimerization of EcoKI does not occur before DNA binding and takes place on specific sites before any looping. Dimerization occurs before the two specific sites are bought together. Looping initially occurs between a target site and a non-specific region of DNA); Escherichia coli [Neaves 2009]
- plasmid pACYC184 + ATP -> ?; Staphylococcus aureus [Roberts 2013]
- plasmid pET20b + ATP -> ?; Staphylococcus aureus [Roberts 2013]
- plasmid pTK-neo + ATP -> ? (the enzyme recognises the symmetrical sequence GAAN7TTC at position 2535 bp); Escherichia coli [Taylor 2012]
- plasmid pUC19 + ATP -> ? (the enzyme recognises the symmetrical sequence GAAN7TTC at positions 1126 bp and 2294 bp); Escherichia coli [Taylor 2012]
- synthetic oligonucleotide + ATP -> ? (recognition sequence: CA(underlined)C(5N)T(underlined)GGC); Escherichia coli [Kasarjian 2005]
- synthetic oligonucleotide + ATP -> ? (recognition sequence: GA(underlined)C(5N)RT(underlined)AAY); Escherichia coli [Kasarjian 2005]
- synthetic oligonucleotide + ATP -> ? (recognition sequence: GCA(underlined)(6N)CT(underlined)GA); Escherichia coli [Kasarjian 2005]
- synthetic oligonucleotide + ATP -> ? (recognition sequence: GTCA(underlined)(6N)T(underlined)GAY); Escherichia coli [Kasarjian 2005]

Cofactors:
- ATP; Escherichia coli, Staphylococcus aureus [Weiserova 2008, Youell 2008, Neaves 2009, Sinha 2014, Roberts 2013, Loenen 2014, Taylor 2012]
- ATP (is degraded during reaction); Escherichia coli, Staphylococcus aureus [Endlich 1981, Sjoestroem 1978]
- ATP (required); Escherichia coli, Staphylococcus aureus [Janscak 1996, Endlich 1981, Sjoestroem 1978, Youell 2008]
- S-adenosyl-L-methionine; Vibrio vulnificus, Escherichia coli [Park 2012, Loenen 2014, Taylor 2012]
- S-adenosyl-L-methionine (activity is stimulated by S-adenosyl-L-methionine); Escherichia coli [Youell 2008]

Metals and ions:
- Mg2+ (contains Mg2+); Escherichia coli [Sinha 2014]
- Mg2+ (required); Escherichia coli, Staphylococcus aureus [Janscak 1996, Endlich 1981, Sjoestroem 1978, Lapkouski 2009, Loenen 2014, Taylor 2012]

Activators (+):
- REcBCD displaces EcoR124I from the cleaved DNA, allowing it to regain catalytic function and cleave the second aliquot of DNA. RecBCD is able to reactivate cleavage-inactivated EcoR124I holoenzyme; Escherichia coli [Bianco 2005]
- an active R.HpyAXII endonuclease can only exist in the presence of its active DNA MTase partner; Helicobacter pylori [Humbert 2008]
- S-adenosyl methionine (stimulates DNA cleavage activity); Escherichia coli [Youell 2008]
- S-adenosyl-L-methionine; Escherichia coli [Sjoestroem 1978]
- S-adenosyl-L-methionine (required); Escherichia coli, Staphylococcus aureus [Endlich 1981, Sjoestroem 1978]
- S-adenosyl-L-methionine (stimulates, not required); Escherichia coli [Janscak 1996]

Inhibitors (-):
- a repressing complex of C.Esp1396I tetramer bound to both binding sites; synthetic construct [Bogdanova 2009]
- ArdA antirestriction protein of InvB plasmid R16, selective; Escherichia coli [Thomas 2003]
- ArdA protein; Escherichia coli [Loenen 2014]
- ArdB protein; Escherichia coli [Loenen 2014]
- DNA (cleavage of DNA is inhibited by an increased degree of negative supercoiling); Escherichia coli [Janscak 1996]
- Ocr protein; Escherichia coli [Loenen 2014]
- S-adenosyl homocysteine (competitive); Escherichia coli [Janscak 1996]

References:
[Janscak 1996] Janscak, P.; Abadjieva, A.; Firman, K. The type I restriction endonuclease R.EcoR124I: Over-production and biochemical properties (1996), J. Mol. Biol., 257, 977-991.
[Gubler 1992] Gubler, M.; Braguglia, D.; Meyer, J.; Piekarowicz, A.; Bickle, T.A. Recombination of constant and variable modules alters DNA sequence recognition by type IC restriction-modification enzymes (1992), EMBO J., 11, 233-240.
[Abadjieva 1993] Abadjieva, A.; Patel, J.; Webb, M.; Zinkevich, V.; Firman, K. A deletion mutant of the type IC restriction endonuclease EcoR124I expressing a novel DNA specificity (1993), Nucleic Acids Res., 21, 4435-4443.
[Taylor 1993] Taylor, I.; Watts, D.; Kneale, G. Substrate recognition and selectivity in the type IC DNA modification methylase M.EcoR124I (1993), Nucleic Acids Res., 2, 4929-4935.
[Davies 1999] Davies, G.P.; Martin, I.; Sturrock, S.S.; Cronshaw, A.; Murray, N.E.; Dryden, D.T.F. On the structure and operation of type I DNA restriction enzymes (1999), J. Mol. Biol., 290, 565-579.
[Zinkevich 1992] Zinkevich, V.; Heslop, P.; Glover, S.W.; Weiserova, M.; Hubacek, J.; Firman, K. Mutation in the specificity polypeptide of the type I restriction endonuclease R*EcoK that affects subunit assembly (1992), J. Mol. Biol., 227, 597-601.
[Meister 1993] Meister, J.; MacWilliams, M.; Hubner, P.; Jutte, H.; Skrzypek, E.; Piekarowicz, A.; Bickle, T.A. Macroevolution by transposition: drastic modification of DNA recognition by a type I restriction enzyme following Tn5 transposition (1993), EMBO J., 12, 4585-4591.
[Janscak 1998] Janscak, P.; Dryden, D.T.F.; Firman, K. Analysis of the subunit assembly of the typeIC restriction-modification enzyme EcoR124I (1998), Nucleic Acids Res., 26, 4439-4445.
[Endlich 1981] Endlich, B.; Linn, S. Type I restriction enzymes (1981), The Enzymes, 3rd Ed. (Boyer, P. D. , ed. ), 14, 137-156.
[Sjoestroem 1978] Sjoestroem, J.E.; Loefdahl, S.; Philipson, L. Biological characteristics of a type I restriction-modification system in Staphylococcus aureus (1978), J. Bacteriol., 133, 1144-1149.
[Roberts 1990] Roberts, R.J. Restriction enzymes and their isoschizomers (1990), Nucleic Acids Res., 18, 2331-2365.
[Roberts 1983] Roberts, R.J. Restriction and modification enzymes and their recognition sequences (1983), Nucleic Acids Res., 11, r135-r167.
[Weiserova 1993] Weiserova, M.; Janscak, P.; Benada, O.; Hubacek, J.; Zinkevich, V.E.; Glover, S.W.; Firman, K. Cloning, production and characterisation of wild type and mutant forms of the R*EcoK endonucleases (1993), Nucleic Acids Res., 21, 373-379.
[Roberts 2001] Roberts, R.J.; Macelis, D. REBASE - restriction enzymes and methylases (2001), Nucleic Acids Res., 29, 268-269.
[Holubova 2004] Holubova, I.; Vejsadova, S.; Firman, K.; Weiserova, M. Cellular localization of Type I restriction-modification enzymes is family dependent (2004), Biochem. Biophys. Res. Commun., 319, 375-380.
[Szczelkun 2002] Szczelkun, M.D. Kinetic models of translocation, head-on collision, and DNA cleavage by type I restriction endonucleases (2002), Biochemistry, 41, 2067-2074.
[Matsuno 2002] Matsuno, H.; Furusawa, H.; Okahata, Y. Direct monitoring of DNA cleavages catalyzed by an ATP-dependent deoxyribonuclease on a 27 MHz quartz-crystal microbalance (2002), Chem. Commun. (Camb.), 2002, 470-471.
[Thomas 2003] Thomas, A.T.; Brammar, W.J.; Wilkins, B.M. Plasmid R16 ArdA protein preferentially targets restriction activity of the type I restriction-modification system EcoKI (2003), J. Bacteriol., 185, 2022-2025.
[McClelland 2005] McClelland, S.E.; Dryden, D.T.F.; Szczelkun, M.D. Continous asay for DNA translocation using fluorescent triplex dissociation: application to type I restriction endonucleases (2005), J. MOl. Biol., 348, 895-915.
[Bianco 2005] Bianco, P.R.; Hurley, E.M. The type I restriction endonuclease EcoR124I, couples ATP hydrolysis to bidirectional DNA translocation (2005), J. Mol. Biol., 352, 837-859.
[Seidel 2004] Seidel, R.; van Noort, J.; van der Scheer, C.; Bloom, J.G.; Dekker, N.H.; Dutta, C.F.; Blundell, A.; Robinson, T.; Firman, K.; Dekker, C. Real-time observation of DNA translocation by the type I restriction modification enzyme EcoR124I (2004), Nat. Struct. Mol. Biol., 11, 838-843.
[van Noort 2004] van Noort, J.; van der Heijden, T.; Dutta, C.F.; Firman, K.; Dekker, C. Initiation of translocation by Type I restriction-modification enzymes is associated with a short DNA extrusion (2004), Nucleic Acids Res., 32, 6540-6547.
[Chin 2004] Chin, V.; Valinluck, V.; Magaki, S.; Ryu, J. KpnBI is the prototype of a new family (IE) of bacterial type I restriction-modification system (2004), Nucleic Acids Res., 32, e138.
[Jindrova 2005] Jindrova, E.; Schmid-Nuoffer, S.; Hamburger, F.; Janscak, P.; Bickle, T.A. On the DNA cleavage mechanism of type I restriction enzymes (2005), Nucleic Acids Res., 33, 1760-1766.
[Kasarjian 2005] Kasarjian, J.K.; Kodama, Y.; Iida, M.; Matsuda, K.; Ryu, J. Four new type I restriction enzymes identified in Escherichia coli clinical isolates (2005), Nucleic Acids Res., 33, e114.
[Lapkouski 2007] Lapkouski, M.; Panjikar, S.; Kuta Smatanova, I.; Csefalvay, E. Purification, crystallization and preliminary X-ray analysis of the HsdR subunit of the EcoR124I endonuclease from Escherichia coli (2007), Acta Crystallogr. Sect. F, 63, 582-585.
[Cajthamlova 2007] Cajthamlova, K.; Sisakova, E.; Weiser, J.; Weiserova, M. Phosphorylation of Type IA restriction-modification complex enzyme EcoKI on the HsdR subunit (2007), FEMS Microbiol. Lett., 270, 171-177.
[Waleron 2006] Waleron, K.; Waleron, M.; Osipiuk, J.; Podhajska, A.J.; Lojkowska, E. Identification of a DNA restriction-modification system in Pectobacterium carotovorum strains isolated from Poland (2006), J. Appl. Microbiol., 100, 343-351.
[Waldron 2006] Waldron, D.E.; Lindsay, J.A. Sau1: a novel lineage-specific type I restriction-modification system that blocks horizontal gene transfer into Staphylococcus aureus and between S. aureus isolates of different lineages (2006), J. Bacteriol., 188, 5578-5585.
[Obarska-Kosinska 2008] Obarska-Kosinska, A.; Taylor, J.E.; Callow, P.; Orlowski, J.; Bujnicki, J.M.; Kneale, G.G. HsdR subunit of the type I restriction-modification enzyme EcoR124I: biophysical characterisation and structural modelling (2008), J. Mol. Biol., 376, 438-452.
[Neely 2008] Neely, R.K.; Roberts, R.J. The BsaHI restriction-modification system: cloning, sequencing and analysis of conserved motifs (2008), BMC Mol. Biol., 9, 48.
[Ohno 2008] Ohno, S.; Handa, N.; Watanabe-Matsui, M.; Takahashi, N.; Kobayashi, I. Maintenance forced by a restriction-modification system can be modulated by a region in its modification enzyme not essential for methyltransferase activity (2008), J. Bacteriol., 190, 2039-2049.
[Carpenter 2008] Carpenter, M.A.; Bhagwat, A.S. DNA base flipping by both members of the PspGI restriction-modification system (2008), Nucleic Acids Res., 36, 5417-5425.
[Humbert 2008] Humbert, O.; Salama, N.R. The Helicobacter pylori HpyAXII restriction-modification system limits exogenous DNA uptake by targeting GTAC sites but shows asymmetric conservation of the DNA methyltransferase and restriction endonuclease components (2008), Nucleic Acids Res., 36, 6893-6906.
[Mruk 2009] Mruk, I.; Blumenthal, R.M. Tuning the relative affinities for activating and repressing operators of a temporally regulated restriction-modification system (2009), Nucleic Acids Res., 37, 983-998.
[Uyen 2008] Uyen, N.T.; Nishi, K.; Park, S.Y.; Choi, J.W.; Lee, H.J.; Kim, J.S. Crystallization and preliminary X-ray diffraction analysis of the HsdR subunit of a putative type I restriction enzyme from Vibrio vulnificus YJ016 (2008), Acta Crystallogr. Sect. F, 64, 926-928.
[Veiga 2009] Veiga, H.; Pinho, M.G. Inactivation of the Sau1 Type I restriction-modification system is not sufficient to generate Staphylococcus aureus strains capable of efficiently accepting foreign DNA (2009), Appl. Environ. Microbiol., 75, 3034-3038.
[Weiserova 2008] Weiserova, M.; Ryu, J. Characterization of a restriction modification system from the commensal Escherichia coli strain A0 34/86 (O83:K24:H31) (2008), BMC Microbiol., 8, 106.
[Youell 2008] Youell, J.; Firman, K. EcoR124I: from plasmid-encoded restriction-modification system to nanodevice (2008), Microbiol. Mol. Biol. Rev., 72, 365-77.
[Ryu 2008] Ryu, J.; Rowsell, E. Quick identification of type I restriction enzyme isoschizomers using newly developed ptypeI and reference plasmids (2008), Nucleic Acids Res., 36, e81.
[Neaves 2009] Neaves, K.J.; Cooper, L.P.; White, J.H.; Carnally, S.M.; Dryden, D.T.; Edwardson, J.M.; Henderson, R.M. Atomic force microscopy of the EcoKI type I DNA restriction enzyme bound to DNA shows enzyme dimerization and DNA looping (2009), Nucleic Acids Res., 37, 2053-2063.
[Bogdanova 2009] Bogdanova, E.; Zakharova, M.; Streeter, S.; Taylor, J.; Heyduk, T.; Kneale, G.; Severinov, K. Transcription regulation of restriction-modification system Esp1396I (2009), Nucleic Acids Res., 37, :3354-3366.
[Lee 2009] Lee, H.J.; Nishi, K.; Song, J.M.; Kim, J.S. Expression, crystallization and preliminary X-ray diffraction analysis of a modification subunit of a putative type I restriction enzyme from Vibrio vulnificus YJ016 (2009), Acta Crystallogr. Sect. F, 65, 1271-1273.
[Lapkouski 2009] Lapkouski, M.; Panjikar, S.; Janscak, P.; Smatanova, I.K.; Carey, J.; Ettrich, R.; Csefalvay, E. Structure of the motor subunit of type I restriction-modification complex EcoR124I (2009), Nat. Struct. Mol. Biol., 16, 94-95.
[Uyen 2009] Uyen, N.T.; Park, S.Y.; Choi, J.W.; Lee, H.J.; Nishi, K.; Kim, J.S. The fragment structure of a putative HsdR subunit of a type I restriction enzyme from Vibrio vulnificus YJ016: implications for DNA restriction and translocation activity (2009), Nucleic Acids Res., 37, 6960-6969.
[Park 2012] Park, S.Y.; Lee, H.J.; Song, J.M.; Sun, J.; Hwang, H.J.; Nishi, K.; Kim, J.S. Structural characterization of a modification subunit of a putative type I restriction enzyme from Vibrio vulnificus YJ016 (2012), Acta Crystallogr. Sect. D, 68, 1570-1577.
[Sinha 2014] Sinha, D.; Shamayeva, K.; Ramasubramani, V.; Reha, D.; Bialevich, V.; Khabiri, M.; Guzanova, A.; Milbar, N.; Weiserova, M.; Csefalvay, E.; Carey, J.; Ettrich, R. Interdomain communication in the endonuclease/motor subunit of type I restriction-modification enzyme EcoR124I (2014), J. Mol. Model., 20, 2334.
[Roberts 2013] Roberts, G.A.; Houston, P.J.; White, J.H.; Chen, K.; Stephanou, A.S.; Cooper, L.P.; Dryden, D.T.; Lindsay, J.A. Impact of target site distribution for Type I restriction enzymes on the evolution of methicillin-resistant Staphylococcus aureus (MRSA) populations (2013), Nucleic Acids Res., 41, 7472-7484.
[Loenen 2014] Loenen, W.A.; Dryden, D.T.; Raleigh, E.A.; Wilson, G.G. Type I restriction enzymes and their relatives (2014), Nucleic Acids Res., 42, 20-44.
[Taylor 2012] Taylor, J.E.; Swiderska, A.; Artero, J.B.; Callow, P.; Kneale, G. Structural and functional analysis of the symmetrical Type I restriction endonuclease R.EcoR124I(NT) (2012), PLoS ONE, 7, e35263.
[Grinkevich 2016] Grinkevich, P.; Iermak, I.; Luedtke, N.A.; Mesters, J.R.; Ettrich, R.; Ludwig, J. pHluorin-assisted expression, purification, crystallization and X-ray diffraction data analysis of the C-terminal domain of the HsdR subunit of the Escherichia coli type I restriction-modification system EcoR124I (2016), Acta Crystallogr. Sect. F, 72, 672-676 .
[Huo 2019] Huo, W.; Adams, H.M.; Trejo, C.; Badia, R.; Palmer, K.L. A type I restriction-modification system associated with Enterococcus faecium subspecies separation (2019), Appl. Environ. Microbiol., 85, e02174-18 .
[Xu 2017] Xu, B.; Zhang, P.; Li, W.; Liu, R.; Tang, J.; Fan, H. hsdS, Belonging to the tType I restriction-modification system, contributes to the Streptococcus suis serotype 2 survival ability in phagocytes (2017), Front. Microbiol., 8, 1524 .
[Roer 2015] Roer, L.; Aarestrup, F.; Hasman, H. The EcoKI type I restriction-modification system in Escherichia coli affects but is not an absolute barrier for conjugation (2015), J. Bacteriol., 197, 337-342 .
[Cooper 2017] Cooper, L.P.; Roberts, G.A.; White, J.H.; Luyten, Y.A.; Bower, E.K.M.; Morgan, R.D.; Roberts, R.J.; Lindsay, J.A.; Dryden, D.T.F. DNA target recognition domains in the type I restriction and modification systems of Staphylococcus aureus (2017), Nucleic Acids Res., 45, 3395-3406 .
[Csefalvay 2015] Csefalvay, E.; Lapkouski, M.; Guzanova, A.; Csefalvay, L.; Baikova, T.; Shevelev, I.; Bialevich, V.; Shamayeva, K.; Janscak, P.; Kuta Smatanova, I.; Panjikar, S.; Carey, J.; Weiserova, M.; Ettrich, R. Functional coupling of duplex translocation to DNA cleavage in a type I restriction enzyme (2015), PLoS ONE, 10, e0128700 .